Pathway figure: Kynurenic acid (KYNA) synthesis along the kynurenine pathway and its mode of action
Paper: Kynurenic Acid: The Janus-Faced Role of an Immunomodulatory Tryptophan Metabolite and Its Link to Pathological Conditions. Elisa Wirthgen, et al. Front Immunol. 2017;8:1957. PMC5770815, F1
Text mining of the figure suggests these Homo sapiens genes: IDO2, KYNU, AHR, GPR35

Caption: Kynurenic acid (KYNA) synthesis along the kynurenine pathway and its mode of action. The catabolism of TRP by the enzymes TDO or IDO represents the rate-limiting step in KYNA synthesis. The intermediate metabolite kynurenine can be further processed through three distinct pathways to form KYNA, 3-hydroxykynurenine, and anthranilic acid. KYNA is formed by the irreversible transamination of KYN either via kynurenine aminotransferases (KAT I–IV) or through the action of reactive oxygen species (ROS). KYNA is a non-competitive antagonist of ionotropic glutamate receptors (GLUT-R) as well as of the α7 nicotinic acetylcholine receptor (α7nAChR) expressed on neuronal cells. Apart from neuromodulatory properties, KYNA is an agonist of the broadly expressed G-protein-coupled receptor 35 (GPR35) and aryl hydrocarbon receptor (AhR). Furthermore, KYNA functions as an ROS scavenger. Black arrows mark enzymatic reactions and dashed arrows include more than one catalytic reaction step. FOR, formamidase; IDO, indolamine 2,3-dioxygenase; TDO, tryptophan 2,3-dioxygenase; TPH, tryptophan hydroxylase; KAT, kynurenine aminotransferase; KMO, kynurenine 3-monooxygenase; KYN, kynureninase; AMO, anthranilate 3-monooxygenase; AMPA, α-amino-3-hydroxy-5-methyl-4-isoxazolepropionic acid receptor; NMDA, N-methyl-D-aspartate receptor; KAR, kainate receptor.
